A compound

## Properties
Formula: C126H232N2O40P2
Exact mass: 2475.5657
Mol weight: 2477.12

## Reactions
Palmitoylphosphatidylcholine + KDO2-lipid A <=> 2-Acyl-sn-glycero-3-phosphocholine + this compound (R12211, EC 2.3.1.251)

## Pathways
Lipopolysaccharide biosynthesis (map00540)

## Classification
Lipids > SL  Saccharolipids > SL02 Acylaminosugar glycans

This compound is C16-KDO2-lipid A.
KEGG compound C21993
Also called: Palmitoylated KDO2-lipid A; Palmitoyl-KDO2-lipid A

## Cross-references
PubChem: 384585054
